MNXR169216: reaction in the MetaNetX namespace

Reaction: a fatty acid + a 2-acyl-3-O-(beta-D-galactosyl)-sn-glycerol = long chain 1,2-diacyl-3-O-beta-D-galactosyl-sn-glycerol + H2O
Not balanced or not checked.
Compounds:
- a fatty acid (MNXM1371144; chebi:28868), CO2*, charge -1, SMILES [*]C(=O)[O-]
- a 2-acyl-3-O-(beta-D-galactosyl)-sn-glycerol (MNXM730719; chebi:18063), C10H17O9*, charge 0, SMILES [*]C(=O)O[C@H](CO)CO[C@@H]1O[C@H](CO)[C@H](O)[C@H](O)[C@H]1O
- long chain 1,2-diacyl-3-O-beta-D-galactosyl-sn-glycerol (MNXM162682; chebi:90477), C11H16O10*2, charge 0, SMILES [*]C(=O)OC[C@H](CO[C@@H]1O[C@H](CO)[C@H](O)[C@H](O)[C@H]1O)OC([*])=O
- H2O (WATER; mnx:WATER), H2O, charge 0, SMILES [H]O[H]

The same reaction in each source database:
- Rhea 48444: long chain 1,2-diacyl-3-O-beta-D-galactosyl-sn-glycerol + H2O = long chain 2-acyl-3-O-beta-D-galactosyl-sn-glycerol + a fatty acid + H(+)
